Complex: CRL3 E3 ubiquitin ligase complex, KLHL17 variant
Organism: Homo sapiens
Complex Portal accession: CPX-8103
Also called: CRL3-KLHL17 complex; BCR E3 ubiquitin ligase complex, KLHL17 variant; BCR E3 ubiquitin ligase complex, actinfilin variant; CRL3-actinfilin complex
Assembly: Heterohexamer

E3 ubiquitin ligase which catalyzes the transfer of ubiquitin from an E2 enzyme to a substrate bound to a substrate receptor by promoting the formation of an isopeptide bond between the Ub carboxy-terminus and specific lysine side chains on the substrate. RL3-KLHL17 target proteins include the ionotropic glutamate receptor, GRIK2 (Q13002) thus regulating levels of cell surface receptor expression.

Properties: The cullin protein (CUL3) acts as an assembly factor that provides a scaffold for assembly of a RING box-domain protein (RBX1) and a BTB (Bric-a-brac, Tramtrack, and Broad) domain-containing proteins as substrate receptor. The BTB adaptor domain dimerizes and recruits two CUL3 subunits into the CRL3 complex via an 8 amino acid N-terminal extension sequence of CUL3 which enables binding to the 3-box, a two-helix extension of the BTB domain, in a hydrophobic groove centrally located between the BTB and BACK domains of the adaptor. The BTB-containing proteins typically host a second protein-protein interaction domain, so that a single subunit functions as both adaptor and substrate-recognition module.

Gene Ontology: Cul3-RING ubiquitin ligase complex (GO:0031463); ubiquitin protein ligase activity (GO:0061630); proteasome-mediated ubiquitin-dependent protein catabolic process (GO:0043161); ubiquitin binding (GO:0043130)

Components:
- RBX1 (E3 ubiquitin-protein ligase RBX1, UniProt P62877), 2 copies
- CUL3 (Cullin-3, UniProt Q13618), 2 copies
- KLHL17 (Kelch-like protein 17, UniProt Q6TDP4), 2 copies

EC: 2.3.2.32
Reactome: R-HSA-976101
Evidence: biological system reconstruction evidence based on inference from background scientific knowledge used in manual assertion (ECO:0005547)
References: PMID 17062563, PMID 35580799, PMID 24959344, PMID 29249570